Organism: Homo sapiens
Source: miRTarBase
Content: experimentally tested microRNA to target interactions; genes are those of the organism named

Weak evidence from CLASH, PMID 23622248 (3):
ARHGAP23, RBM20, SORCS2

microRNA: hsa-miR-1274b
